Decrease, Photosynthesis
Key event 1475, AOP-Wiki

Level of organisation: Cellular
Upstream events: Decrease, Light harvest capacity; Decrease, Photosystem II efficiency
Downstream events: Decrease, Glycolysis; Decrease, ATP production; Decrease, Population growth rate; Decreased, mitochondrial oxidative phosphorylation
Taxa (evidence): Lemna minor (high), Skeletonema pseudocostatum (high), Myriophyllum spicatum (high), Chlamydomonas reinhardtii CC3269 (high), Phaeodactylum tricornutum (high), Arabidopsis thaliana (high), Oryza sativa (high)
Life stages: Not Otherwise Specified (high)
Sex: Unspecific (high)

Part of:
- Reduction in photophosphorylation leading to growth inhibition in aquatic plants (AOP 245, as key event)
- Deposition of ionizing energy leading to population decline via inhibition of photosynthesis (AOP 386, as key event)
- Oxygen-evolving complex damage leading to population decline via inhibition of photosynthesis (AOP 389, as key event)
- Binding to plastoquinone B site leading to decreased population growth rate via photosystem II inhibition (AOP 567, as key event)

How it works:
refers to a reduction in the efficiency and/or capacity of photosynthetic organisms to convert light energy into chemical energy stored in organic carbon compounds. This key event encompasses impairments in the light-dependent reactions, the carbon fixation reactions, or both, resulting in diminished overall photosynthetic performance. At the mechanistic level, this KE can be caused by damage or inhibition of photosystems, particularly photosystem II (PSII), or interference with the photosynthetic electron transport chain (ETC). Such perturbations reduce the generation of ATP and NADPH, which are required to drive carbon fixation in the Calvin–Benson cycle. decrease in photosynthesis leads to reduced primary productivity, lower carbohydrate synthesis, and impaired energy availability for growth, reproduction, and maintenance. In aquatic and terrestrial primary producers, this KE represents a critical point of vulnerability linking molecular or cellular stressors (e.g., chemical inhibitors, oxidative stress, nutrient imbalance, or physical stressors such as light limitation) to higher-level adverse outcomes, including reduced biomass accumulation, altered community structure, and ecosystem-level impacts.

How it is measured or detected:
A decrease in photosynthesis can be quantified using a suite of complementary physiological and biochemical measurements that capture both light-driven energy conversion and carbon assimilation processes.
Carbon fixation rates are most directly assessed using ¹⁴C-bicarbonate uptake assays, which quantify the incorporation of inorganic carbon into organic compounds during photosynthesis. This approach provides an integrative measure of photosynthetic carbon assimilation and is widely applied in algal, phytoplankton, and plant systems, with careful interpretation required to distinguish gross versus net fixation under different experimental conditions (Grant and Howard, 1980; Milligan, Halsey and Behrenfeld, 2015).
Oxygen evolution measurements offer a direct proxy for the activity of the photosynthetic light reactions, particularly Photosystem II. Using Clark-type oxygen electrodes or polarographic methods, the rate of O₂ production under illumination can be quantified in intact tissues, leaf discs, or isolated chloroplasts, providing sensitive detection of functional impairment in the photosynthetic electron transport chain (DELIEU and WALKER, 1981; van Gorkom and Gast, 1996).
At the whole-organism or leaf level, infrared gas analysis (IRGA) is commonly employed to measure net CO₂ uptake. This non-invasive technique allows continuous monitoring of photosynthetic performance under controlled environmental conditions and integrates stomatal conductance, biochemical capacity, and photochemical efficiency into a single functional endpoint (Amthor and Baldocchi, 2001; Xie et al., 2019).
To resolve downstream biochemical constraints, Rubisco activity assays are used to quantify the catalytic capacity of ribulose-1,5-bisphosphate carboxylase/oxygenase. Both ¹⁴C-based assays and NADH-linked spectrophotometric or microtiter plate methods enable discrimination between limitations arising from carbon fixation enzymes versus upstream photochemical processes (Lilley and Walker, 1974; Sales, da Silva and Carmo-Silva, 2020).
Together, these measurement approaches provide mechanistically informative and quantitatively robust indicators of decreased photosynthesis, supporting their use as key event measurements in Adverse Outcome Pathway development and ecotoxicological hazard characterization (van Gorkom and Gast, 1996)

Taxonomic applicability:
This KE applies broadly to organisms that perform oxygenic photosynthesis, including terrestrial higher plants, freshwater and marine macrophytes, macroalgae, and phytoplankton, because all of these taxa utilize PSII–mediated light reactions and downstream carbon fixation to convert light energy into chemical energy. Photosystem II is a multisubunit pigment–protein complex present across cyanobacteria, algae, and plants that catalyzes light-driven water oxidation and initiates electron transport, providing the reducing power required for CO₂ assimilation and organic carbon synthesis. Disruption of PSII electron transport or carbon fixation directly results in decreased photochemical efficiency and reduced primary productivity in these diverse taxa (Sundby et al., 1993; Broser et al., 2011). For example, herbicides and other stressors that target PSII competitively bind to quinone acceptor sites in the D1 protein, blocking electron transport and diminishing carbon fixation efficiency, with effects documented across several photosynthetic groups (Broser et al., 2011; King et al., 2021). Environmental stressors such as high light intensity and other abiotic pressures further exacerbate impairment of PSII function through photoinhibition, in which damage to PSII and imbalances in repair processes reduce photosynthetic rates in both aquatic and terrestrial organisms (Murata et al., 2007).
Because the PSII reaction center and associated processes are highly conserved among oxygenic photosynthetic organisms, decreases in photosynthetic performance induced by chemical or physical stressors are broadly applicable across taxa that contribute to ecosystem primary productivity. This KE is relevant across life stages where photosynthetic activity supports growth and energy capture, from juvenile algal cells to mature plant leaves, and under a range of environmental contexts, including natural light variation and anthropogenic pollutant exposure (Sundby et al., 1993; Murata et al., 2007). The universal importance of PSII integrity for carbon fixation and energy transduction supports the domain of applicability of Decrease, Photosynthesis as a mechanistically grounded indicator of photochemical and autotrophic dysfunction across photosynthetic lineages.

References:
Broser, M., Glöckner, C., Gabdulkhakov, A., Guskov, A., Buchta, J., Kern, J., Müh, F., Dau, H., Saenger, W. and Zouni, A. 2011. Structural basis of cyanobacterial photosystem II inhibition by the herbicide terbutryn. J Biol Chem 286(18), 15964–15972.
DELIEU, T. and WALKER, D.A. 1981. Polarographic measurement of photosynthetic oxygen evolution by leaf discs. New Phytologist 89(2), 165–178.
Grant, B.R. and Howard, R.J. 1980. Kinetics of C distribution during photosynthesis by chloroplast preparations isolated from the siphonous alga Caulerpa simpliciuscula. Plant Physiol 66(1), 29–33.
Lilley, R.M. and Walker, D.A. 1974. An improved spectrophotometric assay for ribulosebisphosphate carboxylase. Biochimica et Biophysica Acta (BBA) – Enzymology 358(1), 226–229.
Milligan, A.J., Halsey, K.H. and Behrenfeld, M.J. 2015. Advancing interpretations of 14C-uptake measurements in the context of phytoplankton physiology and ecology. Journal of Plankton Research 37(4), 692–698.
Murata, N., Takahashi, S., Nishiyama, Y. and Allakhverdiev, S.I. 2007. Photoinhibition of photosystem II under environmental stress. Biochimica et Biophysica Acta (review).
Photosystem II. 2025. Wikipedia, The Free Encyclopedia.
Sales, C.R.G., da Silva, A.B. and Carmo-Silva, E. 2020. Measuring Rubisco activity: challenges and opportunities of NADH-linked microtiter plate-based and 14C-based assays. Journal of Experimental Botany 71(18), 5302–5312.
Sundby, C., Chow, W.S. and Anderson, J.M. 1993. Effects on Photosystem II function, photoinhibition, and plant performance of the spontaneous mutation of serine-264 in the Photosystem II reaction center D1 protein in triazine-resistant Brassica napus L. Plant Physiol 103(1), 105–113.
van Gorkom, H.J. and Gast, P. 1996. Measurement of photosynthetic oxygen evolution. Biophysical Techniques in Photosynthesis 3, 391–405.
Xie, L., Solhaug, K.A., Song, Y., Brede, D.A., Lind, O.C., Salbu, B. and Tollefsen, K.E. 2019. Modes of action and adverse effects of gamma radiation in an aquatic macrophyte Lemna minor. Science of the Total Environment 680, 23–34.